Reaction: testololactone (MNXM1052) + NADP(+) (MNXM5) + H2O (WATER) = H(+) (MNXM1) + androst-4-ene-3,17-dione (MNXM730402) + O2 (MNXM735438) + NADPH (MNXM738702)
Mass and charge balanced.

The same reaction in each source database:
- KEGG: Androstenedione + NADPH + H+ + Oxygen <=> Testololactone + NADP+ + H2O
- MetaCyc: androstenedione + NADPH + H+ + dioxygen => testololactone + NADP+ + H2O
- Rhea: androst-4-ene-3,17-dione + NADPH + O2 + H(+) = testololactone + NADP(+) + H2O
- ModelSEED: NADPH + O2 + H+ + Androstenedione = H2O + NADP + Testololactone

Names: R08205; 17alpha-hydroxyprogesterone, NADPH2:oxygen oxidoreductase (20-hydroxylating, side-chain cleaving); androstenedione, NADPH2:oxygen oxidoreductase (17-hydroxylating, lactonizing); ketosteroid monooxygenase; ketosteroid,NADPH:oxygen oxidoreductase (20-hydroxylating, ester-producing/20-hydroxylating, side-chain cleaving/17-hydroxylating, lactonizing); progesterone, NADPH2:oxygen oxidoreductase (20-hydroxylating, ester-producing); steroid-ketone monooxygenase; androst-4-ene-3,17-dione monooxygenase
EC numbers: 1.14.13.54 (ketosteroid monooxygenase); 1.14.99.12 (androst-4-ene-3,17-dione monooxygenase)
Source identifiers: KEGG R08205, MetaCyc RXN-12713, Rhea 19561, ModelSEED rxn11739
MetaNetX MNXR111775
